MNXR198589: 3mop reversible trasport

Reaction: 3-methyl-2-oxopentanoate [side 1] = 3-methyl-2-oxopentanoate [side 2]
Mass and charge balanced. Transport between compartments.
Compounds:
- 3-methyl-2-oxopentanoate (MNXM1363844; chebi:28654), C6H9O3, charge -1, SMILES CCC(C)C(=O)C(=O)[O-]

The same reaction in each source database:
- BiGG 3MOPt (3mop reversible trasport): (S)-3-Methyl-2-oxopentanoate [cytosol] = (S)-3-Methyl-2-oxopentanoate [extracellular]
- BiGG 3MOPt_h (3-Methyl-2-oxopentanoate transport, chloroplast): (S)-3-Methyl-2-oxopentanoate [chloroplast] = (S)-3-Methyl-2-oxopentanoate [cytosol]
- BiGG 3MOPtm (3 Methyl 2 oxopentanoate transport diffusion mitochondrial): (S)-3-Methyl-2-oxopentanoate [mitochondrion] = (S)-3-Methyl-2-oxopentanoate [cytosol]
- BiGG EX_3mop_e (3mop exchange): (S)-3-Methyl-2-oxopentanoate [model boundary] = (S)-3-Methyl-2-oxopentanoate [extracellular]
